Type: synthetic organic

Targets:
- Calmodulin-dependent kinase II (inhibitor, inhibition; pIC50 6.1; human; PMID 2155222)
- P2X7 [P2RX7] (allosteric modulator, negative; human; PMID 15210579, 9113369)

Ligand: KN62